Lipoprotein biosynthesis (signal peptide cleavage) in Brucella abortus biovar 1 (strain 9-941)

Class: Protein modification

Member: Lipoprotein signal peptidase, gene lspA (BruAb1_0145), UniProt Q57FM7, EC 3.4.23.36
  Release of signal peptides from bacterial membrane prolipoproteins. Hydrolyzes -Xaa-Yaa-Zaa-|-(S,diacylglyceryl)Cys-, in which Xaa is hydrophobic (preferably Leu), and Yaa (Ala or Ser) and Zaa (Gly or Ala) have small, neutral side chains.
  Location: Cell inner membrane; Multi-pass membrane protein
  Function: This protein specifically catalyzes the removal of signal peptides from prolipoproteins.
  Evidence for the pathway: by sequence model
